Organism: Salmonella arizonae (strain ATCC BAA-731 / CDC346-86 / RSK2980)

Sub-pathway: L-glutamate and succinate from L-arginine
Step 1 of 5: Arginine N-succinyltransferase, gene astA (SARI_01675), UniProt A9MFG1, EC 2.3.1.109
  succinyl-CoA + L-arginine = N(2)-succinyl-L-arginine + CoA + H(+) [RHEA:15185]
  Function: Catalyzes the transfer of succinyl-CoA to arginine to produce N(2)-succinylarginine.
  Evidence for the pathway: by sequence model
Step 2 of 5: N-succinylarginine dihydrolase, gene astB (SARI_01673), UniProt A9MFF9, EC 3.5.3.23
  N(2)-succinyl-L-arginine + 2 H2O + 2 H(+) = N(2)-succinyl-L-ornithine + 2 NH4(+) + CO2 [RHEA:19533]
  Function: Catalyzes the hydrolysis of N(2)-succinylarginine into N(2)-succinylornithine, ammonia and CO(2).
  Evidence for the pathway: by sequence model
Step 4 of 5: N-succinylglutamate 5-semialdehyde dehydrogenase, gene astD (SARI_01674), UniProt A9MFG0, EC 1.2.1.71
  N-succinyl-L-glutamate 5-semialdehyde + NAD(+) + H2O = N-succinyl-L-glutamate + NADH + 2 H(+) [RHEA:10812]
  Function: Catalyzes the NAD-dependent reduction of succinylglutamate semialdehyde into succinylglutamate.
  Evidence for the pathway: by sequence model
Step 5 of 5: Succinylglutamate desuccinylase, gene astE (SARI_01672), UniProt A9MFF8, EC 3.5.1.96
  N-succinyl-L-glutamate + H2O = L-glutamate + succinate [RHEA:15169]
  Cofactors: Zn(2+)
  Evidence for the pathway: by sequence model

Pathway: L-arginine degradation via AST pathway (amino-acid degradation) in Salmonella arizonae (strain ATCC BAA-731 / CDC346-86 / RSK2980).
